Pathway figure: Mammary gland epithelial cells form polarized acinar structures when cultured in 3D matrigel
Paper: Integrated extracellular matrix signaling in mammary gland development and breast cancer progression. Jieqing Zhu, et al. Histol Histopathol. ;29(9):1083-1092. PMC4388417, F1
Automatic matches of the figure's words to Homo sapiens gene names (unchecked): PIK3R3, SMARCA1, PIK3R4, PIK3CD, STAT5B, LAMC1, LAMB1, PIK3R5, JAK2, LAMA1, PIK3CB, CEBPB, PIK3R6, PIK3CA, RAC1, STAT5A, CEBPG, CEBPD, PIK3CG, CEBPA, CEBPE

Caption: Mammary gland epithelial cells form polarized acinar structures when cultured in 3D matrigel. Treatment with prolactin can activate JAK2-STAT5 pathway. Without laminin-111, STAT5 only shows a transient phosphorylation, which is not suffcient for chromatin remodeling and milk gene expression. After laminin-111 binds integrins and dystroglycan, PI3K re-localize to the basal surface. Rac1 is a downsteam target of PI3K and required for sustained activation of STAT5. Prolactin, together with laminin-111, induces histone acetylation, binding of the SWI/SNF and transcription factors to the promoter and initiates transcription of casein.
